Organism: Homo sapiens
Source: HGNC, mainclass

Members (3):
1. BUD23, METTL1, RNMT

Category: 7BS N7-guanosine RNA methyltransferases